Regulon: PsrA regulon
Organism: Reinekea sp. MED297
Source: RegPrecise 3
Regulator type: Transcription factor
Regulation mode: repressor
Size: 10 genes in 9 operons
Method: comparative genomics reconstruction; positions are relative to the first gene's start codon
Biological process: Fatty acid degradation
Effector: Oleate
Regulator family: TetR
Regulator locus tag: MED297_15989
Regulog: PsrA - Oceanospirillales/Alteromonadales

Regulated operons:
Operon fadB
  Sites: AATCAAACAATCGTTTGAAA at -152 (score 6); TTTGAAACTGGTGTTTGATT at -139 (score 5.1)
  fadB (MED297_15730): Enoyl-CoA hydratase (EC 4.2.1.17) / Delta(3)-cis-delta(2)-trans-enoyl-CoA isomerase (EC 5.3.3.8) / 3-hydroxyacyl-CoA dehydrogenase (EC 1.1.1.35) / 3-hydroxybutyryl-CoA epimerase (EC 5.1.2.3)
Operon etfB-etfA
  Site: ATTAAAACAACTGTTTGAAA at -205 (score 5.9)
  etfB (MED297_16319): Electron transfer flavoprotein, beta subunit
  etfA (MED297_16314): Electron transfer flavoprotein, alpha subunit
Operon MED297_00330
  Site: ATTCAAACGCGCGTTTAAAT at -67 (score 5.8)
  MED297_00330: enoyl-CoA hydratase/isomerase family protein
Operon scp
  Sites: TTTTATACGTCTGTTTCAAA at -112 (score 5.1); TTTCAAACAATTGTTTGATT at -99 (score 6.1)
  scp (MED297_16784): Sterol-binding domain protein
Operon fadD
  Site: TATCAAACGACCGTTTTAAT at -95 (score 5.7)
  fadD (MED297_17502): Long-chain-fatty-acid--CoA ligase (EC 6.2.1.3)
Operon acdH1
  Site: TTTCAAACGATCGTTTGAAT at -122 (score 6.3)
  acdH1 (MED297_12452): Acyl-CoA dehydrogenase (EC 1.3.99.3)
Operon MED297_20722
  Site: ATTCAAACGACCGTTTGAAT at -55 (score 6.2)
  MED297_20722: TesB-like acyl-CoA thioesterase 1
Operon etfD
  Site: TTTCAAACAGTTGTTTTAAT at -157 (score 5.8)
  etfD (MED297_16324): Electron transfer flavoprotein-ubiquinone oxidoreductase (EC 1.5.5.1)
Operon psrA
  Site: TTTAAAACGATCGTTTGAAA at -32 (score 6.1)
  psrA (MED297_15989): Predicted transcriptional regulator for fatty acid degradation PsrA, TetR family
